nerve growth factor pathway (ngf)
Signed pathway graph from BioCarta. Organism: Homo sapiens.
Genes (13): CSNK2A1, ELK1, FOS, GRB2, HRAS, JUN, MAP2K1, MAPK3, MAPK8, NGF, NGFR, PLCG1, RAF1

GTP activates or gives rise to (+) HRAS; GDP
HRAS activates or gives rise to (+) RAF1; HRAS; GDP
RAF1 activates or gives rise to (+) MAP2K1
MAP2K1 activates or gives rise to (+) MAPK3
MAPK3 activates or gives rise to (+) ELK1; MAPK3
ELK1 activates or gives rise to (+) FOS
PIP2 activates or gives rise to (+) IP3; DAG
CSNK2A1 inhibits (-) JUN
MAPK8 activates or gives rise to (+) JUN
AP-1 is a complex of FOS, JUN
NGF/NGF R/NGF/NGF R is a complex of NGFR, NGFB
NGF/NGF R/NGF/NGF R activates or gives rise to (+) PI3K; PLCG1; SHC/GRB2/SOS-1
SHC/GRB2/SOS-1 activates or gives rise to (+) GDP
PLCG1 activates or gives rise to (+) DAG